Caption: Metabolite pathway network (A) Pathway analysis of the ten key metabolites identified in MHE vs. CN rats revealed significant involvement of several metabolic pathways. These pathways included GABAergic synapse, inositol phosphate metabolism, glycolysis/gluconeogenesis, alanine, aspartate, and glutamate metabolism, glutamine and glutamate metabolism, taurine and hypotaurine metabolism, valine, leucine, and isoleucine degradation, and glycerolipid metabolism. (B) Zinc supplementation modulates the pathways of inositol phosphate metabolism, glycolysis/gluconeogenesis, alanine, aspartate, and glutamate metabolism, glutamine and glutamate metabolism, taurine and hypotaurine metabolism, valine, leucine, and isoleucine degradation, and glycerolipid metabolism in MHE vs. ZN Rats. The blue circles represent the metabolites, while the green squares indicate the pathways. The size of the circles and squares corresponds to the significance of the metabolite or pathway in the analysis
Paper: Metabolomics study of the effects of zinc sulfate in minimal hepatic encephalopathy. Tao Zhang, et al. Sci Rep. 2026;16(NA). PMC13128951, F5
Pathway figure: Metabolite pathway network (A) Pathway analysis of the ten key metabolites identified in MHE vs
